UDP-N-glycolylmuramoyl-L-alanyl-D-glutamyl-meso-2,6-diaminopimeloyl-D-alanyl-D-alanine (cpd16056) in ModelSEED biochemistry

formula C41H61N9O29P2, charge -4, mass 1205.0

BiGG uggmda, ugmda

Formed in:
- ATP + Ala-Ala + UDP-N-glycolylmuramoyl-L-alanyl-D-gamma-glutamyl-meso-2,6-diaminopimelate <=> ADP + Phosphate + H+ + UDP-N-glycolylmuramoyl-L-alanyl-D-glutamyl-meso-2,6-diaminopimeloyl-D-alanyl-D-alanine (rxn10775)
Consumed in:
- Undecaprenylphosphate + UDP-N-glycolylmuramoyl-L-alanyl-D-glutamyl-meso-2,6-diaminopimeloyl-D-alanyl-D-alanine <=> UMP + Undecaprenyl-diphospho-N-glycolylmuramoyl-L-alanyl-D-glutamyl-meso-2,6-diaminopimeloyl-D-alanyl-D-alanine (rxn10778)